tiotidine
organism not stated, Comparative Toxicogenomics Database, MeSH C023990

Interactions in context:
- tiotidine binds to and results in decreased activity of HRH2 protein (PMID 16354729)
